FAD synthase (gene FLAD1, UniProt Q8NFF5, HMDBP07412, locus 1q21.3); also called FAD pyrophosphorylase, FAD synthase region, FMN adenylyltransferase, Flavin adenine dinucleotide synthase, Molybdenum cofactor biosynthesis protein-like region

Organism: Homo sapiens
EC: 3.6.1.18, 3.6.1.22, 2.7.7.2
General function: Involved in FMN adenylyltransferase activity
Specific function: Catalyzes the adenylation of flavin mononucleotide (FMN) to form flavin adenine dinucleotide (FAD) coenzyme.
Domains: PAPS_reduct (PF01507), MoCF_biosynth (PF00994)

Reactions:
reaction R00161 (experimental data)

Associated metabolites:
FAD; Flavin mononucleotide; Magnesium; Pyrophosphate; Adenosine triphosphate; Phosphate

Pathways:
FAD biosynthesis; Riboflavin Metabolism (SMP00070); Riboflavin metabolism (map00740)

Gene Ontology:
Biological process: Mo-molybdopterin cofactor biosynthetic process; FAD biosynthetic process; riboflavin metabolic process
Cellular component: cytosol
Function: fmn adenylyltransferase activity; adenylyltransferase activity; nucleotidyltransferase activity; transferase activity, transferring phosphorus-containing groups; transferase activity; catalytic activity
Molecular function: ATP binding; FMN adenylyltransferase activity
Process: metabolic process; cofactor metabolic process; coenzyme biosynthetic process; oxidoreduction coenzyme metabolic process; mo-molybdopterin cofactor biosynthetic process; cellular metabolic process; fadh2 metabolic process; fad biosynthetic process; coenzyme metabolic process

References:
PMID 15489334, PMID 16710414, PMID 18669648, PMID 18691976, PMID 19369195, PMID 16964243, PMID 9110174, PMID 15498874, PMID 16643857, PMID 17049878